Avermectin B2a aglycone (cpd08768) in ModelSEED biochemistry

formula C34H50O9, charge 0, mass 602.0; SMILES CCC(C)[C@H]1O[C@@]2(C[C@@H]3C[C@@H](C/C=C(\C)[C@@H](O)[C@@H](C)/C=C/C=C4\CO[C@@H]5[C@H](O)C(C)=C[C@@H](C(=O)O3)[C@]45O)O2)C[C@H](O)[C@@H]1C; InChIKey OHOQCCGOWLRCOH-BWHVHRGVSA-N

KEGG C11971

Formed in:
- NADPH + H+ + 5-Oxoavermectin ''2a'' aglycone <=> NADP + Avermectin B2a aglycone (rxn04333)
Consumed in:
- S-Adenosyl-L-methionine + Avermectin B2a aglycone <=> S-Adenosyl-homocysteine + H+ + Avermectin A2a aglycone (rxn04337, EC 2.1.1.-)
- dTDP-L-oleandrose + Avermectin B2a aglycone <=> H+ + dTDP + Avermectin B2a monosaccharide (rxn04345, EC 2.4.1.-)